Benzoxazoles
Rattus norvegicus, Comparative Toxicogenomics Database, MeSH D001583

Benzoxazoles results in increased expression of mRNA:
- Gsta2, Gsta3, Gstm1, Gsta5 (PMID 8951341)
